(4-Alkanoyl-5-oxo-2,5-dihydrofuran-3-yl)methyl phosphate
KEGG compound C21774
Also called: (4-Alkanoyl-5-oxo-2H-furan-3-yl)methyl phosphate

Properties:
* Formula: C6H6O7PR

Reactions:
* [(3S,4R)-4-Alkanoyl-5-oxooxolan-3-yl]methyl phosphate + NADP+ <=> (4-Alkanoyl-5-oxo-2,5-dihydrofuran-3-yl)methyl phosphate + NADPH + H+ (R11927, EC 1.3.1.113)
* 3-Oxoacyl-[acyl-carrier protein] + Glycerone phosphate <=> (4-Alkanoyl-5-oxo-2,5-dihydrofuran-3-yl)methyl phosphate + H2O + Acyl-carrier protein (R13418, EC 2.3.1.277)
* 2-Oxo-3-(phosphooxy)propyl 3-oxoalkanoate <=> (4-Alkanoyl-5-oxo-2,5-dihydrofuran-3-yl)methyl phosphate + H2O (R13419, EC 2.3.1.277)

Comment:
* Generic compound in reaction hierarchy

Cross-references:
* PubChem: 354339117
